Glutaredoxin-3 (grxC, b3610, UniProt P0AC62); also called Grx3

Organism: Escherichia coli K-12 MG1655
General function: Involved in electron carrier activity
Specific function: The disulfide bond functions as an electron carrier in the glutathione-dependent synthesis of deoxyribonucleotides by the enzyme ribonucleotide reductase. In addition, it is also involved in reducing some disulfides in a coupled system with glutathione reductase

Reactions
glutaredoxin + Uridine 5'-diphosphate => dUDP + glutaredoxin + Water
Guanosine diphosphate + glutaredoxin => dGDP + glutaredoxin + Water
CDP + glutaredoxin => dCDP + glutaredoxin + Water
ADP + glutaredoxin => dADP + glutaredoxin + Water
glutaredoxin + 2 Glutathione => glutaredoxin + Glutathione disulfide

Metabolites
Adenosine 3',5'-diphosphate; ADP; CDP; dADP; dCDP; dGDP; dUDP; Glutathione; Glutathione disulfide; Guanosine diphosphate; Hydrogen ion; Phosphoadenosine phosphosulfate; Sulfite; Uridine 5'-diphosphate; Water

Gene Ontology
Function: catalytic activity; disulfide oxidoreductase activity; electron carrier activity; oxidoreductase activity; oxidoreductase activity, acting on a sulfur group of donors; protein disulfide oxidoreductase activity
Process: cell redox homeostasis; cellular homeostasis; cellular process

References
PMID 7937896, PMID 8636094, PMID 9278503, PMID 16738553, PMID 11031118, PMID 9973569, PMID 8041620